nucleoporin SEH1
KEGG ortholog K14299
Symbol: SEH1

Pathways
- Nucleocytoplasmic transport (map03013)
- mTOR signaling pathway (map04150)
- Amyotrophic lateral sclerosis (map05014)

Functional classification
- KEGG Orthology (KO) > Brite Hierarchies > Protein families: genetic information processing > Messenger RNA biogenesis
- KEGG Orthology (KO) > Brite Hierarchies > Protein families: genetic information processing > Membrane trafficking
- Messenger RNA biogenesis > Eukaryotic type > mRNA surveillance and transport factors > Transport factors > Nuclear pore complex
- Membrane trafficking > Autophagy > Other autophagy associated proteins > SEACAT/GATOR2 complex

Genes in model organisms
- Homo sapiens (human): SEH1L
- Mus musculus (house mouse): Seh1l
- Drosophila melanogaster (fruit fly): Nup44A
- Caenorhabditis elegans (nematode): npp-18
- Saccharomyces cerevisiae (budding yeast): SEH1
- Arabidopsis thaliana (thale cress): SEH1H
- Rattus norvegicus (rat): Seh1l
- Danio rerio (zebrafish): seh1l
- Schizosaccharomyces pombe (fission yeast): seh1
- Oryza sativa japonica (Japanese rice): 4326622

Cross-references
- GO: 0017056
- TC: 1.I.1.1

References
- Loiodice I et al. The entire Nup107-160 complex, including three new members, is targeted as one entity to kinetochores in mitosis. Mol Biol Cell 15:3333-44 (2004) doi:10.1091/mbc.E03-12-0878
- Cronshaw JM et al. Proteomic analysis of the mammalian nuclear pore complex. J Cell Biol 158:915-27 (2002) doi:10.1083/jcb.200206106
